Organism: Schizosaccharomyces pombe (strain 972 / ATCC 24843) (Fission yeast)

Sub-pathway: D-alanine from L-alanine
Step 1 of 1: Alanine racemase, catabolic, gene alr1, UniProt O59828, EC 5.1.1.1
  L-alanine = D-alanine [RHEA:20249] PMID:11244061
  Cofactors: pyridoxal 5'-phosphate

Pathway: D-alanine biosynthesis (amino-acid biosynthesis) in Schizosaccharomyces pombe (strain 972 / ATCC 24843) (Fission yeast).
